Organism: Escherichia coli O6:K15:H31 (strain 536 / UPEC)

Sub-pathway: indole and pyruvate from L-tryptophan
Step 1 of 1: Tryptophanase, gene tnaA (ECP_3908), UniProt Q0TB00, EC 4.1.99.1
  L-tryptophan + H2O = indole + pyruvate + NH4(+) [RHEA:19553]
  Cofactors: pyridoxal 5'-phosphate
  Evidence for the pathway: by sequence model

Pathway: L-tryptophan degradation via pyruvate pathway (amino-acid degradation) in Escherichia coli O6:K15:H31 (strain 536 / UPEC).
